Enzyme: indoxyl-UDPG glucosyltransferase
EC 2.4.1.220
Class: Transferases > Glycosyltransferases > Hexosyltransferases
Systematic name: UDP-glucose:indoxyl 3-O-beta-D-glucosyltransferase
Also called: indoxyl-UDPG-glucosyltransferase

Reaction:
* UDP-glucose + indoxyl = UDP + indican

Reactions in KEGG:
* UDP-glucose + Indoxyl <=> UDP + Indican (R06048)

Substrates:
* UDP-glucose; indoxyl

Products:
* UDP; indican

Comment:
* Also acts to a limited extent on 4-, 5-, 6- and 7-hydroxyindole. After enzymic or chemical hydrolysis, indican forms indoxyl, which, in turn, is converted in the presence of oxygen to the dye indigo.

History:
* EC 2.4.1.220 created 2002

References:
* Marcinek H et al. Indoxyl-UDPG-glucosyltransferase from Baphicacanthus cusia. Phytochemistry 53:201-7 (2000) PMID:10680172
